Possible Homo sapiens genes, matched automatically to the figure's text: INS, EIF4B, PDK1, MTOR, RICTOR, TSC1, RHEB, TSC2

Caption: Red boxes indicate potential functional targets of the differentially expressed miRNAs in MMD (based on Kanehisa Laboratories on 7/25/12, from KEGG).
Paper: Serum miRNA Signature in Moyamoya Disease. Dongwei Dai, et al. PLoS One. 2014;9(8):e102382. PMC4122349, F2
Pathway figure: Serum miRNA Signature in Moyamoya Disease
